EC 1.11.1.27: glutathione-dependent peroxiredoxin (BRENDA)
Reaction: 2 glutathione + ROOH = glutathione disulfide + H2O + ROH
Class: Oxidoreductases > Acting on a peroxide as acceptor > Peroxidases
Synonyms: 1-Cys peroxiredoxin, 1-Cys Prdx, 1-Cys Prx, 1-CysPrx, 2-Cys peroxiredoxin, 2-Cys peroxiredoxin TPx-1, HI0572, peroxiredoxin 6, peroxiredoxin II, peroxiredoxin VI, Pf1-Cys-Prx, PGdx, Prdx6, Prx1, Prx3, Prx6, TPx-1
KEGG pathways: Glutathione metabolism
MetaCyc pathways: glutathione-peroxide redox reactions; reactive oxygen species degradation
BRENDA pathways: non-pathway related

Protein:
- Plasmodium falciparum, Plasmodium berghei, Rattus norvegicus, Saccharomyces cerevisiae, Bos taurus, Homo sapiens, Mus musculus, Vibrio vulnificus, Vibrio vulnificus MO6-24/O [Kawazu 2005, Yano 2006, Roede 2008, Greetham 2009, Fisher 2010, Lim 2014, Manevich 2004, Pankiewicz 2020]
- natural hybrid protein which contains both a peroxiredoxin and a glutaredoxin domain; Neisseria meningitidis [Rouhier 2003]
- PGdx (P44758); Haemophilus influenzae, Haemophilus influenzae ATCC 51907 [Pauwels 2003]
- Prdx6 (O08709); Mus musculus [Manevich 2005, Arevalo 2018, Fisher 2017]
- Prdx6 (O08709) (bifunctional protein with glutathione peroxidase activity and phospholipase A2 activity); Mus musculus [Wang 2019]
- Prdx6 (O35244); Rattus norvegicus [Manevich 2005, Manevich 2009, Shahnaj 2019]
- PRDX6 (O77834); Bos taurus [Manevich 2005]
- PRDX6 (P30041); Homo sapiens [Merkulova 2002, Kang 1998, Manevich 2005, Park 2019, Arevalo 2018, Lopez Grueso 2019, BRENDA reference 765749, Chowhan 2021]
- PRDX6 (Q9TSX9); Sus scrofa [Manevich 2005]
- Q8S3L0 (Populus tremula x Populus tremuloides); Populus tremula x Populus tremuloides [Rouhier 2006]

Natural substrates and products:
- Pf1-Cys-Prx protects the parasite against oxidative stress by binding to ferriprotoporphyrin; Plasmodium falciparum [Kawazu 2005]
- Prx1 is particularly required to protect against mitochondrial oxidation, Prx1 requires thioredoxin reductase 2 and the glutathione system, but not thioredoxin 3, to promote oxidant resistance; Saccharomyces cerevisiae [Greetham 2009]
- Tpx-1 is required for normal gametocyte development but does not affect the male/female gametocyte ratio or male gametogenesis; Plasmodium berghei [Yano 2006]
- peroxiredoxin 6 differs from other mammalian peroxiredoxins both in its ability to reduce phospholipid hydroperoxides at neutral pH and in having phospholipase A2 activity that is maximal at acidic pH; Rattus norvegicus [Manevich 2009]
- the 1-Cys Prdx type Prdx6, possessing a single conserved cysteine residue, shows heterodimerization with piGSH S-transferase as part of the catalytic cycle, and the ability to either reduce the oxidized sn-2 fatty acyl group of phospholipids (peroxidase activity) or to hydrolyze the sn-2 ester (alkyl) bond of phospholipids (PLA2 activity), thus exhiting peroxidase and phospholipase activities, overview. The bifunctional protein has separate active sites for both activities, namely a Cys 47-dependent peroxidase activity site and a Ser32-dependent PLA2 activity site. Substrate specificity, overview; Mus musculus, Homo sapiens, Rattus norvegicus, Bos taurus [Fisher 2010]
- the enzyme functions in antioxidant defense and lung phospholipid metabolism; Homo sapiens, Mus musculus, Rattus norvegicus, Bos taurus, Sus scrofa [Manevich 2005]
- 2 glutathione + H2O2 -> glutathione disulfide + 2 H2O; Homo sapiens [Chowhan 2021]
- 2 glutathione + ROOH -> glutathione disulfide + H2O + ROH; Homo sapiens, Mus musculus [Lopez Grueso 2019, Pankiewicz 2020, BRENDA reference 765749]
- 2 GSH + ROOH -> GSSG + H2O + ROH (glutathione is the primary native reductant); Mus musculus, Homo sapiens, Rattus norvegicus, Bos taurus [Fisher 2010]

Substrates and products:
- DTT is not a physiological reductant and thioredoxin, the reductant that is active in the catalytic cycle for the 2-Cys peroxiredoxins, is not effective as a reductant for 1-Cys Prdx6. Prdx6 binds and reduces phospholipid hydroperoxides. Prdx6 reduces H2O2 and other short chain hydroperoxides. The conserved Cys in Prdx6 is buried at the base of a narrow pocket. This location renders it unable to dimerize through disulfide formation in the native configuration but homodimers (and multimers) can arise through hydrophobic interactions. Disulfide formation may occur with denatured proteins and heterodimerization also occurs normally as part of the catalytic cycle. The protein also contains a surface expressed catalytic triad, S-D-H, that is important for phospholipid binding and enzymatic activities; Mus musculus, Homo sapiens, Rattus norvegicus, Bos taurus [Fisher 2010]
- the enzyme exhibits a low level of phospholipiase A2 activity at acidic pH; Homo sapiens [Kang 1998]
- 1-palmitoyl-2-arichidonoyl-sn-glycero-3-phosphocholine + GSH -> ?; Homo sapiens [Manevich 2005]
- 1-palmitoyl-2-linolenoyl-sn-glycero-3-phosphocholine hydroperoxide + GSH -> ?; Homo sapiens [Manevich 2005]
- 1-palmitoyl-2-linoleoyl-sn-glycero-3-phosphocholine hydroperoxide + GSH -> ? (specific substrate for peroxiredoxin 6); Rattus norvegicus [Manevich 2009]
- 2 glutathione + 1-palmitoyl-2-linolenoyl hydroperoxide-sn-glycero-3-phosphocholine -> glutathione disulfide + H2O + ?; Bos taurus [Manevich 2004]
- 2 glutathione + H2O2 -> glutathione disulfide + 2 H2O; Haemophilus influenzae, Haemophilus influenzae ATCC 51907 [Pauwels 2003]
- 2 glutathione + H2O2 -> glutathione disulfide + H2O; Vibrio vulnificus, Vibrio vulnificus MO6-24/O [Lim 2014]
- 2 glutathione + tert-butyl hydroperoxide -> glutathione disulfide + H2O + tert-butyl alcohol; Haemophilus influenzae, Haemophilus influenzae ATCC 51907 [Pauwels 2003]
- 2 GSH + ROOH -> GSSG + H2O + ROH; Mus musculus, Homo sapiens, Rattus norvegicus, Bos taurus [Fisher 2010]
- arachidonoyl hydroperoxide + GSH -> ?; Homo sapiens [Manevich 2005]
- cumene hydroperoxide + GSH -> 2-phenylpropan-2-ol + GSSG; Homo sapiens [Manevich 2005]
- glutathione + H2O2 -> glutathione disulfide + 2 H2O (the enzyme is only active when glutaredoxin 3, glutathione, and glutathione reductase are present together as a reducing system); Vibrio vulnificus, Vibrio vulnificus MO6-24/O [Lim 2014]
- H2O2 + 2 GSH -> 2 H2O + GSSG; Rattus norvegicus [Manevich 2009]
- H2O2 + dithiothreitol -> ?; Homo sapiens [Kang 1998]
- H2O2 + GSH -> H2O + GSSG; Homo sapiens, Mus musculus, Rattus norvegicus, Bos taurus, Sus scrofa, Saccharomyces cerevisiae [Manevich 2005, Greetham 2009]
- H2O2 + NADPH -> H2O + NADP+ (reaction is driven by glutathione which is maintained reduced via NADPH and glutathione reductase. Both the peroxiredoxin and glutaredoxin domains are biochemically active in the natural hybrid protein which contains both a peroxiredoxin and a glutaredoxin domain. When expressed separately, the glutaredoxin domain is catalytically active and the peroxiredoxin domain posseses a weak activity when supplemented with expoenous glutaredoxin); Neisseria meningitidis [Rouhier 2003]
- linolenoyl hydroperoxide + GSH -> ?; Homo sapiens [Manevich 2005]
- tert-butyl hydroperoxide + GSH -> tert-butanol + GSSG; Populus tremula x Populus tremuloides, Homo sapiens [Rouhier 2006, Manevich 2005]

Activators (+):
- physiological mechanism for the glutathionylation of the oxidized cysteine in 1-cysPrx by its heterodimerization with glutathione-loaded glutathione S-transferase P (GST-pi) results in heterodimer formation, glutathionylation of the enzyme (1-cysPrx), and enzyme reactivation. Maximum activation of the enzyme (1-cysPrx) occurrs with a 1:1 molar ratio of glutathione-saturated glutathione S-transferase P and a 2:1 molar ratio of glutathione to enzyme (1-cysPrx); Bos taurus [Manevich 2004]

Inhibitors (-):
- serine protease inhibitors inhibit the PLA2 activity of Prdx6 but have no effect on peroxidase activity; Bos taurus, Homo sapiens, Mus musculus, Rattus norvegicus [Fisher 2010]
- Mercaptosuccinate (a thiol-active agent that inhibits the peroxidase activity of Prdx6 while the PLA2 activity is unaffected); Bos taurus, Homo sapiens, Mus musculus, Rattus norvegicus [Fisher 2010]
- MJ33 (a phospholipid substrate intermediate analogue, inhibits the PLA2 activity of Prdx6 but has no effect on peroxidase activity); Bos taurus, Homo sapiens, Mus musculus, Rattus norvegicus [Fisher 2010]
- withangulatin A; Homo sapiens [BRENDA reference 765749]

IC50:
- 0.00118 mM for withangulatin A (pH and temperature not specified in the publication); Homo sapiens [BRENDA reference 765749]

KM:
- 0.00229 mM for H2O2 (pH 7.8, 25°C); Haemophilus influenzae [Pauwels 2003]
- 0.12 mM for 1-palmitoyl-2-linolenoyl-sn-glycero-3-phosphocholine hydroperoxide; Homo sapiens [Manevich 2005]
- 0.12 mM for cumene hydroperoxide; Homo sapiens [Manevich 2005]
- 0.129 mM for 1-palmitoyl-2-arichidonoyl-sn-glycero-3-phosphocholine; Homo sapiens [Manevich 2005]
- 0.135 mM for arachidonoyl hydroperoxide; Homo sapiens [Manevich 2005]
- 0.141 mM for linolenoyl hydroperoxide; Homo sapiens [Manevich 2005]
- 0.142 mM for tert-butyl hydroperoxide; Homo sapiens [Manevich 2005]
- 0.18 mM for H2O2; Homo sapiens [Manevich 2005]
- 0.2088 mM for tert-butyl hydroperoxide (pH 7.8, 25°C); Haemophilus influenzae [Pauwels 2003]

kcat/KM:
- 5010 mM-1 s-1 for H2O2 (pH 7.8, 25°C); Haemophilus influenzae [Pauwels 2003]
- 56.7 mM-1 s-1 for tert-butyl hydroperoxide (pH 7.8, 25°C); Haemophilus influenzae [Pauwels 2003]

Specific activity:
- 0.28 µmol/min/mg (mutant enzyme H26A, using 1-palmitoyl-2-linoleoyl-sn-glycero-3-phosphocholine hydroperoxide as substrate, at pH 7.4); Rattus norvegicus [Manevich 2009]
- 5.25 µmol/min/mg (mutant enzyme D140A, using 1-palmitoyl-2-linoleoyl-sn-glycero-3-phosphocholine hydroperoxide as substrate, at pH 7.4); Rattus norvegicus [Manevich 2009]
- 5.6 µmol/min/mg (mutant enzyme H26A, using H2O2 as substrate, at pH 7.4); Rattus norvegicus [Manevich 2009]
- 5.72 µmol/min/mg (mutant enzyme S32A, using H2O2 as substrate, at pH 7.4); Rattus norvegicus [Manevich 2009]
- 6 µmol/min/mg (wild type enzyme, using 1-palmitoyl-2-linoleoyl-sn-glycero-3-phosphocholine hydroperoxide as substrate, at pH 7.4); Rattus norvegicus [Manevich 2009]
- 6.15 µmol/min/mg (mutant enzyme D140A, using H2O2 as substrate, at pH 7.4); Rattus norvegicus [Manevich 2009]
- 6.2 µmol/min/mg (wild type enzyme, using H2O2 as substrate, at pH 7.4); Rattus norvegicus [Manevich 2009]

Function:
- regulation of Prdx6 gene regulation, overview. Transcription is activated by binding of the transcription factor Nrf2 to the ARE whereas transcription is inhibited by the binding of Nrf3. Prdx6 expression also is responsive to hormonal regulation; Mus musculus, Homo sapiens, Rattus norvegicus, Bos taurus [Fisher 2010]
- malfunction (Prdx6 null mice show increased lung or liver injury with exposure to hyperoxia, lipopolysaccharide (LPS), or paraquat. Prdx6 null mice as compared to wild type demonstrate increased age-related oxidative damage to their sperm chromatin); Mus musculus [Fisher 2017]
- malfunction (enzyme haplodeficiency attenuates astro- and microglia activation around Abeta plaques promoting Abeta deposition and neuritic degeneration); Mus musculus [Pankiewicz 2020]
- malfunction (peroxiredoxin 6 down-regulation reduces cell proliferation. Enzyme silencing interferes with apoptotic signaling from CD95 but does not induce apoptosis in HepG2 cells); Homo sapiens [Lopez Grueso 2019]
- malfunction (the prx3 mutation impairs growth in the medium containing peroxides and reduced virulence in mice); Vibrio vulnificus [Lim 2014]
- malfunction (the prx3 mutation impairs growth in the medium containing peroxides and reduces virulence in mice); Vibrio vulnificus [Lim 2014]
- physiological function (Prdx6 has important roles in both antioxidant defense based on its ability to reduce peroxidized membrane phospholipids and in phospholipid homeostasis based on its ability to generate lysophospholipid substrate for the remodeling pathway of phospholipid synthesis); Mus musculus, Homo sapiens, Rattus norvegicus, Bos taurus [Fisher 2010]
- physiological function (Prdx6 plays crucial roles in lung phospholipid metabolism, lipid peroxidation repair, and inflammatory signaling. Mice that over-express Prdx6 show a greater increase in the growth of lung tumors compared to wild-type animals. Both aiPLA2 and Prdx6 peroxidase activities are implicated in lung tumor development through the regulation of redox-sensitive pathways such as MAPK, JNK, JAK/STAT, and AP-1); Mus musculus [Arevalo 2018]
- physiological function (Prdx6 plays crucial roles in lung phospholipid metabolism, lipid peroxidation repair, and inflammatory signaling. Prdx6 prevents oxidative stress in human retinal pigment epithelial cells by activating the phosphoinositide 3-kinase/protein kinase B (PI3K/AKT) pathway. Prdx6 is necessary to prevent cataract formation and to limit aging-induced oxidative stress in the eye); Homo sapiens [Arevalo 2018]
- physiological function (Prx3 is essential for survival under oxidative stress and pathogenesis of Vibrio vulnificus); Vibrio vulnificus [Lim 2014]
- physiological function (Prx3 is essential for survival under oxidative stress and virulence in mice); Vibrio vulnificus [Lim 2014]
- physiological function (cells over-expressing Prdx6 show an increase in survival compared to control when oxidatively challenged with hydroperoxides, paraquat, UVB radiation, or OH generated by Cu2+/ascorbate. Prx6 over-expression through adenoviral-mediated intratracheal delivery of a Prdx6 expression vector or in transgenic mice protected lungs from hyperoxic injury. Prdx6 has an important role in the repair of peroxidized cell membranes, at least in lungs, and that both its PHGPx and PLA2 activities play important roles); Mus musculus [Fisher 2017]
- physiological function (enzyme upregulation attenuates Abeta pathology); Mus musculus [Pankiewicz 2020]
- physiological function (function of PRDX6 in osteogenic differentiation, bone regeneration, and bone development. It is proposed that PRDX6 is a critical enzyme for cell fate determination of dental pulp stem cell into osteoblast lineages); Homo sapiens [Park 2019]
- physiological function (peroxiredoxins, the family of non-selenium glutathione peroxidases, are important antioxidant enzymes that defend a system from the toxic reactive oxygen species); Rattus norvegicus [Shahnaj 2019]

Expression:
- down-regulated (PRDX6 levels are decreased during osteogenic differentiation in human dental pulp stem cells); Homo sapiens [Park 2019]
- up-regulated (oxidant stress is, e.g. by H2O2, paraquat, a potent inducer of Prdx6 expression and stimulates Prdx6 gene expression by a transcriptional mechanism involving its antioxidant response element, ARE); Mus musculus, Homo sapiens, Bos taurus [Fisher 2010]
- up-regulated (the Fe-S cluster regulator IscR activates prx3 expression by sensing reactive oxygen species and iron starvation. IscR controls the prx3 expression by directly binding to the type 2 IscR-binding site centered at positionx0244 from the transcription start site. Biochemical and molecular genetic evidence demonstrates that IscR senses iron starvation as well as ROS and shifts to the clusterless apo-form, which leads to the increase in its own levels in cells and accordingly, the activation of prx3); Vibrio vulnificus [Lim 2014]
- up-regulated (the Fe-S cluster regulator IscR senses iron starvation as well as reactive oxygen species and shifts to the Fe-S clusterless apo-form, which leads to the increase of cellular IscR and in turn prx3 expression, contributing to the survival and virulence of Vibrio vulnificus during pathogenesis); Vibrio vulnificus [Lim 2014]
- up-regulated (transcription of Prdx6 message in dermal epithelium is induced by treatment with keratinocyte growth factor, a response of presumed importance related to wound healing, requiring ARE and Nrf2. Dexamethasone induces Prdx6 expression in adult lung cells and regulates transcription through its interaction with a glucocorticoid response element in the promoter region of the Prdx6 gene. Oxidant stress is, e.g. by H2O2, paraquat, a potent inducer of Prdx6 expression and stimulates Prdx6 gene expression by a transcriptional mechanism involving its antioxidant response element, ARE); Rattus norvegicus [Fisher 2010]

Localisation:
- cytosol; Homo sapiens, Plasmodium falciparum [Kang 1998, Kawazu 2005, Park 2019]
- cytosol (cytosolic Prdx6 could bind to and reduce peroxidized membrane phospholipids followed by its dissociation from the membrane and return to the cytosolic compartment); Mus musculus, Homo sapiens, Rattus norvegicus, Bos taurus [Fisher 2010]
- cytosol (the enzyme localized in cytosol shows glutathione peroxidase activity); Homo sapiens [Chowhan 2021]
- cytosol (treatment of A-549 cells with peroxides leads to translocation of Prdx6 from the cytosol to the cell membrane); Rattus norvegicus [Manevich 2009]
- membrane (treatment of A-549 cells with peroxides leads to translocation of Prdx6 from the cytosol to the cell membrane); Rattus norvegicus [Manevich 2009]
- mitochondrion; Saccharomyces cerevisiae [Greetham 2009]
- soluble (when expressed in Escherichia coli); Neisseria meningitidis [Rouhier 2003]

Source tissue:
- within organs, expression of Prdx is greatest in epithelium such as apical regions of respiratory epithelium and skin epidermis, tissue distribution, overview; Mus musculus, Homo sapiens, Rattus norvegicus, Bos taurus [Fisher 2010]
- astrocyte; Mus musculus [Pankiewicz 2020]
- bloodstream form (expressed at high levels during the haem-digesting stage); Plasmodium falciparum [Kawazu 2005]
- brain; Mus musculus, Homo sapiens, Rattus norvegicus, Bos taurus [Fisher 2010]
- dental pulp; Homo sapiens [Park 2019]
- epidermis; Mus musculus, Homo sapiens, Rattus norvegicus, Bos taurus [Fisher 2010]
- epithelium; Mus musculus, Homo sapiens, Rattus norvegicus, Bos taurus [Fisher 2010]
- eye (ciliary body); Bos taurus [Fisher 2010]
- Hep-G2 cell; Homo sapiens [Lopez Grueso 2019]
- hepatoblastoma cell; Homo sapiens [Lopez Grueso 2019]
- kidney; Mus musculus, Homo sapiens, Rattus norvegicus, Bos taurus [Fisher 2010]
- liver; Rattus norvegicus, Mus musculus, Homo sapiens, Bos taurus [Roede 2008, Fisher 2010]
- lung; Rattus norvegicus, Bos taurus [Manevich 2005, Manevich 2004]
- lung (especially in type II alveolar epithelial cells and bronchiolar Clara cells); Mus musculus, Homo sapiens, Rattus norvegicus, Bos taurus [Fisher 2010]
- NCI-H1975 cell; Homo sapiens [BRENDA reference 765749]
- non-small cell lung cancer cell; Homo sapiens [BRENDA reference 765749]
- olfactory mucosa; Rattus norvegicus [Fisher 2010]
- testis; Mus musculus, Homo sapiens, Rattus norvegicus, Bos taurus [Fisher 2010]

Post-translational modification:
- hyperoxidation (hyperoxidation of peroxiredoxin 6 induces alteration from dimeric to oligomeric state); Rattus norvegicus [Shahnaj 2019]
- phosphoprotein (MAP kinase mediated phosphorylation of Prdx6 at residue T177, results in increased phospholipase A2 activity, but phosphorylation has no effect on the peroxidase activity of Prdx6); Mus musculus, Homo sapiens, Rattus norvegicus, Bos taurus [Fisher 2010]

Variants:
- peroxiredoxin 6 is a bifunctional protein with glutathione peroxidase activity and phospholipase A2 activity. A Prdx6 enzyme with a single activity is constructed to facilitate study of the relationship between the single function of Prdx6 and Brucella infection. The target open reading frame DNAs of Prdx6 with a single active centre are prepared using gene splicing by overlap extension PCR, and the recombinant eukaryotic expression plasmids inserted by Prdx6 with the single activity centre are constructed and transfected into murine Raw264.7 macrophages. The glutathione peroxidase activity and phospholipase A2 activity of the constructed Prdx6 are examined. The core centres (Ser32 and Cys47) of Prdx6 are successfully mutated by changing the 94th nucleotide from T to G and the 140th nucleotide from G to C in the two enzyme activity cores, respectively. The constructed recombinant plasmids of Prdx6 with the single active centre are transfected into murine macrophages showing the expected single functional enzyme activity, which MJ33 or mercaptosuccinate inhibitors are able to inhibit; Mus musculus [Wang 2019]
- C185S (inactive mutant enzyme); Neisseria meningitidis [Rouhier 2003]
- C47S (inactive); Rattus norvegicus [Manevich 2009]
- C47S (mutation abolishes peroxidase activity,mutation has no effect on lipase activity); Homo sapiens [Kang 1998]
- C48S (mutant enzyme does not exhibit activity); Vibrio vulnificus [Lim 2014]
- C91S (mutation has no effect on lipase activity); Homo sapiens [Kang 1998]
- D140A (mutant shows decreased peroxidase activity); Rattus norvegicus [Manevich 2009]
- H26A (mutant shows decreased peroxidase activity); Rattus norvegicus [Manevich 2009]
- S32A (mutant shows decreased peroxidase activity with H2O2 and no activity with 1-palmitoyl-2-linoleoyl-sn-glycero-3-phosphocholine hydroperoxide as substrate); Rattus norvegicus [Manevich 2009]
- S32A (mutation has no effect on lipase activity); Homo sapiens [Kang 1998]
- S32G (mutation has no effect on lipase activity); Homo sapiens [Kang 1998]

Subunits:
- x * 25000, SDS-PAGE; Mus musculus, Homo sapiens [Pankiewicz 2020, BRENDA reference 765749]
- x * 25034, calculation from nucleotide sequence; Homo sapiens [Merkulova 2002]
- x * 25100, about, sequence calculation, x * 26000-29000, SDS-PAGE; Homo sapiens [Fisher 2010]
- x * 27000, SDS-PAGE; Homo sapiens [Merkulova 2002]
- dimer (2 * 26915, oxidized dimeric enzyme form, electrospray ionization mass spectrometry); Haemophilus influenzae [Pauwels 2003]
- dimer (hyperoxidation of peroxiredoxin 6 induces alteration from dimeric to oligomeric state); Rattus norvegicus [Shahnaj 2019]
- monomer; Vibrio vulnificus [Lim 2014]
- monomer (1 * 26915, nonreduced monomeric enzyme form, electrospray ionization mass spectrometry); Haemophilus influenzae [Pauwels 2003]
- oligomer (hyperoxidation of peroxiredoxin 6 induces alteration from dimeric to oligomeric state); Rattus norvegicus [Shahnaj 2019]

Molecular weight:
- 25034 Da (x * 25034, calculation from nucleotide sequence); Homo sapiens [Merkulova 2002]
- 25100 Da (x * 25100, about, sequence calculation, x * 26000-29000, SDS-PAGE); Homo sapiens [Fisher 2010]
- 26915 Da (nonreduced monomeric enzyme form, electrospray ionization mass spectrometry); Haemophilus influenzae [Pauwels 2003]
- 27000 Da (x * 27000, SDS-PAGE); Homo sapiens [Merkulova 2002]
- 337600 Da (non-denaturing PAGE, hyperoxidized Prdx6); Rattus norvegicus [Shahnaj 2019]
- 50000 Da (non-denaturing PAGE, reduced Prdx6); Rattus norvegicus [Shahnaj 2019]
- 53216 Da (oxidized dimeric enzyme form, electrospray ionization mass spectrometry); Haemophilus influenzae [Pauwels 2003]
- 60000 Da (SDS-PAGE); Saccharomyces cerevisiae [Greetham 2009]

pH optimum:
- 7; Homo sapiens [Chowhan 2021]

pH range:
- 6-10 (about 40% activity at pH 6.0, 100% activity at pH 7.0, about 90% activity at pH 8.0, about 70% activity at pH 9.0, about 60% activity at pH 10.0); Homo sapiens [Chowhan 2021]

pI:
- 5.1; Homo sapiens [Fisher 2010]

pH stability:
- 4-7 (the enzyme is thermodynamically more stable at pH 4.0 than at pH 7.0. Enzyme at pH 4.0 is resistant to thermal denaturation); Homo sapiens [Chowhan 2021]

Thermal stability:
- 59 °C (Tm-value: 63.6°C, hyperoxidized Prdx6); Rattus norvegicus [Shahnaj 2019]
- 64 °C (Tm-value: 63.6°C, reduced Prdx6); Rattus norvegicus [Shahnaj 2019]

Stability:
- PRX6 is resistant to inactivation via aldehyde modification; Rattus norvegicus [Roede 2008]

Crystal structure:
- X-ray diffraction structure determination and analysis at 2.0 A resolution; Homo sapiens [Fisher 2010]

Cloning:
- 1. full-length protein with 345 amino acids, 2. a construction which stretches from the N-terminus to the end of the peroxiredoxin domain, contains 165 amino acids, 3. the grx module, that starts with MAQESVA and ends with the C-terminus of the fusion with 77 amino acids overall, expression in Escherichia coli; Neisseria meningitidis [Rouhier 2003]
- DNA and amino acid sequence determination, analysis, and comparison; Homo sapiens, Rattus norvegicus, Bos taurus [Fisher 2010]
- expressed in Escherichia coli cells; Rattus norvegicus [Manevich 2009]
- expressed in Escherichia coli M15[pREP4] cells; Homo sapiens [Chowhan 2021]
- expression in A-549 cells; Rattus norvegicus [Manevich 2009]
- expression in Escherichia coli; Homo sapiens, Populus tremula x Populus tremuloides, Plasmodium falciparum [Merkulova 2002, Rouhier 2006, Kawazu 2005]
- expression in Escherichia coli B834(DE3); Haemophilus influenzae [Pauwels 2003]
- expression in Escherichia coli or in NIH 3T3 cells; Homo sapiens [Kang 1998]
- His-tagged proteins is expressed in Escherichia coli BL21(DE3); Vibrio vulnificus [Lim 2014]
- Prdx6 gene, DNA and amino acid sequence determination and analysis, comprises 5 exons and 4 introns and is located on chromosome 1, mapped to a 0.66 cM interval between D1Mit 159 and D1Mit 398, sequence comparison; Mus musculus [Fisher 2010]

Purification:
- column chromatography and YMC-10 gel filtration; Rattus norvegicus [Manevich 2009]
- Ni-NTA agarose column chromatography; Homo sapiens [Chowhan 2021]
- Ni-NTA His bind resin column chromatography, gel filtration; Saccharomyces cerevisiae [Greetham 2009]
- recombinant; Populus tremula x Populus tremuloides [Rouhier 2006]

Application:
- medicine (regulating PRDX6 may improve the clinical utility of stem cell-based regenerative medicine for the treatment of bone diseases); Homo sapiens [Park 2019]

Names used:
- 1-Cys peroxiredoxin; Plasmodium falciparum, Bos taurus [Kawazu 2005, Manevich 2004]
- 1-Cys Prdx; Mus musculus, Homo sapiens, Rattus norvegicus, Bos taurus [Fisher 2010]
- 1-Cys Prx; Homo sapiens [Kang 1998]
- 1-CysPrx; Bos taurus [Manevich 2004]
- 2-Cys peroxiredoxin; Plasmodium berghei [Yano 2006]
- 2-Cys peroxiredoxin TPx-1; Plasmodium berghei [Yano 2006]
- glutathione peroxidase; Homo sapiens [Chowhan 2021]
- GPX; Homo sapiens [BRENDA reference 765749]
- HI0572; Haemophilus influenzae [Pauwels 2003]
- peroxiredoxin 6; Homo sapiens, Mus musculus, Rattus norvegicus, Bos taurus, Sus scrofa [Manevich 2005, Manevich 2009, Roede 2008, Fisher 2010, Park 2019, Arevalo 2018, Shahnaj 2019, Fisher 2017, Wang 2019, Lopez Grueso 2019]
- peroxiredoxin 6 (bifunctional enzyme with glutathione peroxidase activity and Ca2+-independent phospholipase A2 activity); Homo sapiens [BRENDA reference 765749]
- peroxiredoxin 6 (bifunctional enzyme with glutathione peroxidase and calcium-independent phospholipase A2 activities); Homo sapiens [Chowhan 2021]
- peroxiredoxin 6 (dual function enzyme with independent glutathione peroxidase and phospholipase A2 activities); Mus musculus [Pankiewicz 2020]
- peroxiredoxin II; Populus tremula x Populus tremuloides [Rouhier 2006]
- peroxiredoxin VI; Homo sapiens [Merkulova 2002]
- Pf1-Cys-Prx; Plasmodium falciparum [Kawazu 2005]
- PGdx; Haemophilus influenzae [Pauwels 2003]
- Prdx6; Homo sapiens, Mus musculus, Rattus norvegicus, Bos taurus, Sus scrofa [Manevich 2005, Manevich 2009, Arevalo 2018, Shahnaj 2019, Lopez Grueso 2019, Pankiewicz 2020, BRENDA reference 765749, Chowhan 2021]
- Prdx6 (Prdx6 is the prototype and the only mammalian 1-Cys member of the peroxiredoxin family); Mus musculus, Homo sapiens, Rattus norvegicus, Bos taurus [Fisher 2010]
- Prdx6 (cf. EC 3.1.1.4); Mus musculus [Arevalo 2018, Wang 2019]
- Prx1 (a 1-Cys peroxiredoxin); Saccharomyces cerevisiae [Greetham 2009]
- Prx3; Vibrio vulnificus [Lim 2014]
- Prx3 (ambiguous); Vibrio vulnificus [Lim 2014]
- Prx6; Rattus norvegicus [Roede 2008]
- TPx-1; Plasmodium berghei [Yano 2006]

References:
[Merkulova 2002] Merkulova, M.I.; Shuvaeva, T.M.; Radchenko, V.V.; Yanin, B.A.; Bondar, A.A.; Sofin, A.D.; Lipkin, V.M. Recombinant human peroxiredoxin VI: preparation and protective properties in vitro (2002), Biochemistry, 67, 1235-1239.
[Rouhier 2003] Rouhier, N.; Jacquot, J.P. Molecular and catalytic properties of a peroxiredoxin-glutaredoxin hybrid from Neisseria meningitidis (2003), FEBS Lett., 554, 149-153.
[Kang 1998] Kang, S.W.; Baines, I.C.; Rhee, S.G. Characterization of a mammalian peroxiredoxin that contains one conserved cysteine (1998), J. Biol. Chem., 273, 6303-6311.
[Rouhier 2006] Rouhier, N.; Gama, F.; Wingsle, G.; Gelhaye, E.; Gans, P.; Jacquot, J.P. Engineering functional artificial hybrid proteins between poplar peroxiredoxin II and glutaredoxin or thioredoxin (2006), Biochem. Biophys. Res. Commun., 341, 1300-1308.
[Kawazu 2005] Kawazu, S.; Ikenoue, N.; Takemae, H.; Komaki-Yasuda, K.; Kano, S. Roles of 1-Cys peroxiredoxin in haem detoxification in the human malaria parasite Plasmodium falciparum (2005), FEBS J., 272, 1784-1791.
[Manevich 2005] Manevich, Y.; Fisher, A.B. Peroxiredoxin 6, a 1-Cys peroxiredoxin, functions in antioxidant defense and lung phospholipid metabolism (2005), Free Radic. Biol. Med., 38, 1422-1432.
[Yano 2006] Yano, K.; Komaki-Yasuda, K.; Tsuboi, T.; Torii, M.; Kano, S.; Kawazu, S. 2-Cys Peroxiredoxin TPx-1 is involved in gametocyte development in Plasmodium berghei (2006), Mol. Biochem. Parasitol., 148, 44-51.
[Manevich 2009] Manevich, Y.; Shuvaeva, T.; Dodia, C.; Kazi, A.; Feinstein, S.I.; Fisher, A.B. Binding of peroxiredoxin 6 to substrate determines differential phospholipid hydroperoxide peroxidase and phospholipase A(2) activities (2009), Arch. Biochem. Biophys., 485, 139-149.
[Roede 2008] Roede, J.R.; Carbone, D.L.; Doorn, J.A.; Kirichenko, O.V.; Reigan, P.; Petersen, D.R. In vitro and in silico characterization of peroxiredoxin 6 modified by 4-hydroxynonenal and 4-oxononenal (2008), Chem. Res. Toxicol., 21, 2289-2299.
[Greetham 2009] Greetham, D.; Grant, C.M. Antioxidant activity of the yeast mitochondrial one-Cys peroxiredoxin is dependent on thioredoxin reductase and glutathione in vivo (2009), Mol. Cell. Biol., 29, 3229-3240.
[Fisher 2010] Fisher, A.B. Peroxiredoxin 6: A bifunctional enzyme with glutathione peroxidase and phospholipase A2 activities (2010), Antioxid. Redox Signal., 15, 831-844.
[Pauwels 2003] Pauwels, F.; Vergauwen, B.; Vanrobaeys, F.; Devreese, B.; Van Beeumen, J.J. Purification and characterization of a chimeric enzyme from Haemophilus influenzae Rd that exhibits glutathione-dependent peroxidase activity (2003), J. Biol. Chem., 278, 16658-16666 .
[Lim 2014] Lim, J.G.; Bang, Y.J.; Choi, S.H. Characterization of the Vibrio vulnificus 1-Cys peroxiredoxin Prx3 and regulation of its expression by the Fe-S cluster regulator IscR in response to oxidative stress and iron starvation (2014), J. Biol. Chem., 289, 36263-36274 .
[Manevich 2004] Manevich, Y.; Feinstein, S.I.; Fisher, A.B. Activation of the antioxidant enzyme 1-CYS peroxiredoxin requires glutathionylation mediated by heterodimerization with pi GST (2004), Proc. Natl. Acad. Sci. USA, 101, 3780-3785 .
[Park 2019] Park, K.R.; Yun, H.M.; Yeo, I.J.; Cho, S.; Hong, J.T.; Jeong, Y.S. Peroxiredoxin 6 inhibits osteogenic differentiation and bone formation through human dental pulp stem cells and induces delayed bone development (2019), Antioxid. Redox Signal., 30, 1969-1982 .
[Arevalo 2018] Arevalo, J.A.; Vazquez-Medina, J.P. The role of peroxiredoxin 6 in cell signaling (2018), Antioxidants (Basel), 7, 172 .
[Shahnaj 2019] Shahnaj, S.; Chowhan, R.K.; Meetei, P.A.; Kakchingtabam, P.; Herojit Singh, K.; Rajendrakumar Singh, L.; Nongdam, P.; Fisher, A.B.; Rahaman, H. Hyperoxidation of peroxiredoxin 6 induces alteration from dimeric to oligomeric state (2019), Antioxidants (Basel), 8, 33 .
[Fisher 2017] Fisher, A.B. Peroxiredoxin 6 in the repair of peroxidized cell membranes and cell signaling (2017), Arch. Biochem. Biophys., 617, 68-83 .
[Wang 2019] Wang, L.L.; Lu, S.Y.; Hu, P.; Fu, B.Q.; Li, Y.S.; Zhai, F.F.; Ju, D.D.; Zhang, S.J.; Su, B.; Zhou, Y.; Liu, Z.S.; Ren, H.L. Construction and activity analyses of single functional mouse peroxiredoxin 6 (Prdx6) (2019), J. Vet. Res., 63, 99-105 .
[Lopez Grueso 2019] Lopez Grueso, M.J.; Tarradas Valero, R.M.; Carmona-Hidalgo, B.; Lagal Ruiz, D.J.; Peinado, J.; McDonagh, B.; Requejo Aguilar, R.; Barcena Ruiz, J.A.; Padilla Pena, C.A. Peroxiredoxin 6 down-regulation induces metabolic remodeling and cell cycle arrest in HepG2 cells (2019), Antioxidants (Basel), 8, 505 .
[Pankiewicz 2020] Pankiewicz, J.E.; Diaz, J.R.; Marta-Ariza, M.; Lizi?czyk, A.M.; Franco, L.A.; Sadowski, M.J. Peroxiredoxin 6 mediates protective function of astrocytes in Abeta proteostasis (2020), Mol. Neurodegener., 15, 50 .
[BRENDA reference 765749] BRENDA reference 765749 
[Chowhan 2021] Chowhan, R.K.; Hotumalani, S.; Rahaman, H.; Singh, L.R. pH induced conformational alteration in human peroxiredoxin 6 might be responsible for its resistance against lysosomal pH or high temperature (2021), Sci. Rep., 11, 9657 .